Gene cluster studied by experiment.
Organism: Corynebacterium glutamicum
Genome: AP009044.1, 3017544-3021779
Loci: Cgr_2727-Cgr_2729
Evidence: RT-PCR
PMID: 19628558

Genes in order:

cgR_2726, 1-14 (+): hypothetical protein
cgR_2727, 1-870 (-): hypothetical protein
cgR_5055, 700-1224 (+): hypothetical protein
cgR_2728, 910-2319 (-): CAZyme, GH1
cgR_2729, 2380-4236 (-): transporter, TC 4.A.1.2.5

The entry described above is beta-glucoside degradation locus of Corynebacterium glutamicum (PUL0370).